Curated chemical-gene interactions, Comparative Toxicogenomics Database
Organism: organism not stated

Interactions in context:
- the compound binds to and results in increased activity of HTR1B protein (PMID 10427351)
- the compound binds to and results in increased activity of HTR1D protein (PMID 10427351)

Compound: rizatriptan (MeSH C093622)
